Trares2022 - Non-canonical NF-kB pathway, Petri net (BioModels MODEL2207210002)

Organism: Homo sapiens
Publication: PMID 34688841


Species
- NIK: symbol P0; initial 0; UniProt Q99558 MAP3K14
- CD40: symbol P1; initial 0; Ensembl ENSG00000101017
- CD40L: symbol P2; initial 0; UniProt P29965 CD40LG
- IKKalpha: symbol P3; initial 0; UniProt O15111 CHUK
- OTUD7B_TRAF3_ub: symbol P4; initial 0; UniProt Q13114 TRAF3; UniProt Q6GQQ9 OTUD7B
- CD40_CD40L: symbol P5; initial 0; UniProt P29965 CD40LG; Ensembl ENSG00000101017
- NIK_stab: symbol P6; initial 0; UniProt Q99558 MAP3K14
- TRAF2: symbol P7; initial 0; UniProt Q12933 TRAF2
- TRAF3: symbol P8; initial 0; UniProt Q13114 TRAF3
- TBK1: symbol P9; initial 0; UniProt Q9UHD2 TBK1
- cIAP1_2: symbol P10; initial 0; UniProt Q13490 BIRC2; UniProt Q13489 BIRC3
- IKKalpha_phos_NIK_stab: symbol P11; initial 0; UniProt O15111 CHUK
- TRAF2_TRAF3_cIAP1_2: symbol P12; initial 0; UniProt Q12933 TRAF2; UniProt Q13114 TRAF3; UniProt Q13490 BIRC2; UniProt Q13489 BIRC3; UniProt P29965 CD40LG; Ensembl ENSG00000101017
- NIK_phos: symbol P13; initial 0; UniProt Q99558 MAP3K14
- TRAF2_ub: symbol P14; initial 0; UniProt Q12933 TRAF2
- p100_phos_RelB: symbol P15; initial 0; UniProt Q00653 NFKB2; UniProt Q01201 RELB
- cIAP1_2_ub: symbol P16; initial 0; UniProt Q13490 BIRC2; UniProt Q13489 BIRC3
- p100_RelB: symbol P17; initial 0; UniProt Q00653 NFKB2; UniProt Q01201 RELB
- p52_RelB: symbol P18; initial 0; UniProt Q00653 NFKB2; UniProt Q01201 RELB
- TRAF3_ub: symbol P19; initial 0; UniProt Q13114 TRAF3
- p100_phos_ub_RelB: symbol P20; initial 0; UniProt Q00653 NFKB2; UniProt Q01201 RELB
- OTUD7B: symbol P21; initial 0; UniProt Q6GQQ9 OTUD7B
- TRAF3_deg: symbol P22; initial 0; UniProt Q13114 TRAF3

Reactions
1. syn_CD40 (production): (nothing) => CD40
2. syn_CD40L (production): (nothing) => CD40L
3. stimulation (stimulation): CD40 + CD40L => CD40_CD40L
   PMID 21173796, PMID 28580957
4. recruitment (stimulation): CD40_CD40L + TRAF2 + TRAF3 + cIAP1_2 => TRAF2_TRAF3_cIAP1_2
   PMID 22435551, PMID 18997792
5. syn_TRAF2 (production): (nothing) => TRAF2
6. syn_TRAF3 (production): (nothing) => TRAF3
7. syn_cIAP1_2 (production): (nothing) => cIAP1_2
8. self_ub_TRAF2: TRAF2_TRAF3_cIAP1_2 => TRAF2_ub
   PMID 18997792
9. ub_cIAP1_2: TRAF2_ub => cIAP1_2_ub
   PMID 18997792
10. ub_TRAF3: cIAP1_2_ub => TRAF3_ub
   PMID 18997792
11. deub_TRAF3: OTUD7B + OTUD7B_TRAF3_ub => TRAF2 + TRAF3 + cIAP1_2 + CD40 + CD40L
   PMID 23334419
12. syn_OTUD7B (production): (nothing) => OTUD7B
13. deg_TRAF2 (consumption): TRAF2 => (nothing)
14. deg_cIAP1_2 (consumption): cIAP1_2 => (nothing)
15. deg_TRAF3 (consumption): TRAF3 => (nothing)
16. proteasomal_deg (consumption): NIK + TRAF3_ub => NIK_stab + TRAF2 + cIAP1_2 + TRAF3_deg
   PMID 18997792
17. decomp_TRAF3_deg (consumption): TRAF3_deg => (nothing)
18. phos_IKKalpha: IKKalpha + NIK_stab => IKKalpha_phos_NIK_stab
   PMID 22435551
19. syn_NIK (production): (nothing) => NIK
20. phos_NIK: TBK1 + IKKalpha_phos_NIK_stab => NIK_phos
   PMID 22435551, PMID 23023393
21. syn_IKKalpha (production): (nothing) => IKKalpha
22. deg_NIK_phos (consumption): NIK_phos => TBK1
23. phos_p100: IKKalpha_phos_NIK_stab + p100_RelB => p100_phos_RelB + IKKalpha + NIK
   PMID 16303288, PMID 11239468, PMID 16970925, PMID 15214841
24. syn_TBK1 (production): (nothing) => TBK1
25. syn_p100_RelB (production): (nothing) => p100_RelB
26. p100_processing: p100_phos_ub_RelB => p52_RelB
   PMID 22435551, PMID 28580957, PMID 11239468, PMID 16303288
27. ub_p100: p100_phos_RelB => p100_phos_ub_RelB
   PMID 16303288, PMID 11239468, PMID 16970925, PMID 15214841
28. nuclear_translocation (transport): p52_RelB => (nothing)
   PMID 22435551, PMID 28580957, PMID 11239468
29. deg_CD40 (consumption): CD40 => (nothing)
30. deg_CD40L (consumption): CD40L => (nothing)
31. deg_OTUD7B (consumption): OTUD7B => (nothing)
32. deg_NIK (consumption): NIK => (nothing)
33. deg_TBK1 (consumption): TBK1 => (nothing)
34. deg_IKKalpha (consumption): IKKalpha => (nothing)
35. bind_TRAF3_ub (non-covalent binding): TRAF3_ub + OTUD7B => OTUD7B_TRAF3_ub
   PMID 23334419